Enzyme: clr4
Organism: Schizosaccharomyces pombe
Source: iPTMnet
Note: the organism is that of the substrates

Substrates (methylation sites) (1):
- clr4 (histone lysine H3-K9 methyltransferase (Suv39) Clr4): K455 (UniProt); PMID 30051891
